Organism: Mus musculus
Assembly: Homotrimer

Components:
Pcna (DNA sliding clamp PCNA, UniProt P17918), 3 copies

Evidence: biological system reconstruction evidence based on orthology evidence used in manual assertion (ECO:0005544)
References: PMID 15210332

Complex: PCNA homotrimer
Complex Portal accession: CPX-541
Also called: Proliferating Cell Nuclear Antigen complex; Proliferating Cell Nuclear Antigen; PCNA complex

Role in DNA replication, repair, cell-cycle control, and chromatin remodeling. Exists as a double back-to-back homotrimeric ring which encircles double-stranded DNA and slides spontaneously across it. Loaded onto at template-primer junctions synthesized on unwound DNA during S phase in an ATP-dependent process by replication factor C (CPX-472), where it recruits replicative DNA polymerases and stimulates their activity. The process of chromatin assembly is tightly coupled to DNA replication or repair and the double homotrimer allows DNA polymerase delta to binds to one homotrimer whilst the chromatin assembly factor-1 CNOT7 binds to the other.

Properties: MW = 100kDa (homotrimer), the double homotrimer = 200kDa. The inner cavity of the protein ring has a diameter of about 30 A. The inner surface of the ring has a positive electrostatic potential with as many as 10 positively charged amino acids per subunit protruding from alpha helices inward into the central cavity.

Gene Ontology: DNA polymerase processivity factor activity (GO:0030337); DNA binding (GO:0003677); chromatin binding (GO:0003682); nucleus (GO:0005634); positive regulation of DNA repair (GO:0045739); positive regulation of DNA replication (GO:0045740); PCNA complex (GO:0043626); damaged DNA binding (GO:0003684)